Reaction: Phosphatidylcholine(16:0/18:1(9Z)) + H2O = 1-hexadecanoyl,2-(9Z)-octadecenoyl-sn-glycerol 3-phosphate + choline
Not balanced or not checked.
Compounds:
- Phosphatidylcholine(16:0/18:1(9Z)) (MNXM1093721; biggM:pc1601819Z)
- H2O (WATER; mnx:WATER), H2O, charge 0, SMILES [H]O[H]
- 1-hexadecanoyl,2-(9Z)-octadecenoyl-sn-glycerol 3-phosphate (MNXM145699; biggM:pa1601819Z)
- choline (MNXM90; chebi:15354), C5H14NO, charge 1, SMILES C[N+](C)(C)CCO

The same reaction in each source database:
- BiGG: Choline C5H14NO + H+ + 1-hexadecanoyl,2-(9Z)-octadecenoyl-sn-glycerol 3-phosphate = H2O H2O + Phosphatidylcholine(16:0/18:1(9Z))

Names: Phospholipase D (16:0/18:1(9Z)) (phosphatidylcholine)

Source identifiers: BiGG PLDPC_PALM_OLE_c
MetaNetX MNXR162166
